cytochrome P450 family 628
KEGG ortholog K22992
Symbol: CYP628
